Organism: Aeromonas salmonicida (strain A449)

Sub-pathway: indole and pyruvate from L-tryptophan
Step 1 of 1: Tryptophanase, gene tnaA (ASA_2330), UniProt A4SNA7, EC 4.1.99.1
  L-tryptophan + H2O = indole + pyruvate + NH4(+) [RHEA:19553]
  Cofactors: pyridoxal 5'-phosphate
  Evidence for the pathway: by sequence model

Pathway: L-tryptophan degradation via pyruvate pathway (amino-acid degradation) in Aeromonas salmonicida (strain A449).
